DBT: pathway-derived functional interactions
Reactome functional interaction network. Organism: Homo sapiens.

- DBT is acted on by [catalysis, same complex] BCKDHA, BCKDHB, DLD.
- DBT is acted on by [catalysis] BCKDK, LIPT1, PPM1K.
- DBT is functionally linked, without direction, to [same complex, shared input] LONP1.
- DBT is functionally linked, without direction, to [shared input] GCSH.